Shikimic Acid
Mus musculus, Comparative Toxicogenomics Database, MeSH D012765

Shikimic Acid results in increased expression of mRNA:
- Fgf7, Igf1, Vegfa (PMID 15265014)

Shikimic Acid results in decreased expression of mRNA:
- Vegfa (PMID 15265014)
